Organism: Desulfovibrio salexigens DSM 2638
Source: RegPrecise 3
Regulator type: Transcription factor
Regulation mode: activator
Size: 16 genes in 9 operons
Method: comparative genomics reconstruction; positions are relative to the first gene's start codon

Regulated operons:
- flgC-fliE-fliF-fliG-fliH-fliI. Site: GGAAAAATTTTCA at -49 (score 4.5). Genes: flgC (Desal_1155): Flagellar basal-body rod protein FlgC; fliE (Desal_1154): Flagellar hook-basal body complex protein FliE; fliF (Desal_1153): Flagellar M-ring protein FliF; fliG (Desal_1152): Flagellar motor switch protein FliG; fliH (Desal_1151): Flagellar assembly protein FliH; fliI (Desal_1150): flagellar protein export ATPase FliI.
- flgB. Sites: GGCATTTTTTTCG at -275 (score 3.9); GGAATTTTTTGCA at -26 (score 4.1). Genes: flgB (Desal_1156): Flagellar basal-body rod protein FlgB.
- fliK. Sites: TGAATTATTTTCC at -129 (score 4.1); GGAAGAATATTCC at -109 (score 4.7); TGAAAATACTTCC at 1 (score 4.2). Genes: fliK (Desal_3007): Flagellar hook-length control protein FliK.
- flgD-flgE. Site: GGCACAAATTTCC at -82 (score 4.3). Genes: flgD (Desal_3006): Flagellar basal-body rod modification protein FlgD; flgE (Desal_3005): Flagellar hook protein FlgE.
- Desal_3710. Sites: GGATTTATTTGCC at -289 (score 3.9); GGCACTCTTTGCC at -245 (score 3.8). Genes: Desal_3710: diguanylate cyclase.
- flgE. Site: GGACTTTTTTTCC at -180 (score 3.8). Genes: flgE (Desal_2938): Flagellar hook protein FlgE.
- fliD-fliS. Site: GGAAAAAAATTCC at -24 (score 4.6). Genes: fliD (Desal_1249): Flagellar hook-associated protein FliD; fliS (Desal_1248): Flagellar biosynthesis protein FliS.
- Desal_0181. Site: GGCAGTTTTTTCC at -123 (score 4.7). Genes: Desal_0181: Conserved hypothetical protein.
- flaB1. Sites: GGCAGTTAATGCC at -281 (score 4.4); GGAAAAAATTGAC at -155 (score 4). Genes: flaB1 (Desal_3004): Flagellin protein FlaA.

Regulon: DVU1063 regulon
Biological process: Motility
Regulator family: Fis
Regulator locus tag: Desal_3371
Regulog: DVU1063 - Desulfovibrionales
